Text mining of the figure suggests these Homo sapiens genes: PIEZO1, RHOA, MTOR

Caption: ECM-derived mechanical cues (matrix stiffness, fluid shear stress, intercellular tension) are transduced via Piezo1/2-Ca2+, integrin-RhoA/ROCK, and nuclear mechanotransduction (Lamin A/C) pathways. These signals converge on YAP/TAZ nuclear translocation and TEAD-mediated transcription, driving malignant tumor phenotypes GAG proliferation, invasion, immune evasion, and stemness maintenance. Created with BioGDP.com.35
Paper: Tumor microenvironment and mechanotransduction pathways: Novel targets and new directions for cancer therapy. Xinjie Zhang, et al. Mechanobiol Med. 2026 Jun;4(2). PMC13122221, F1
Pathway figure: ECM-derived mechanical cues (matrix stiffness, fluid shear stress, intercellular tension) are transduced via Piezo1/2-Ca2+, integrin-RhoA/ROCK, and nuclear mechanotransduction (Lamin A/C) pathways
